Target family: NKF1 family
Class: enzyme

Members:
1. SH3 domain binding kinase 1: SBK1 (SH3 domain binding kinase 1)
2. SH3 domain binding kinase family member 2: SBK2 (SH3 domain binding kinase family member 2)
3. sugen kinase 110: SBK3 (SH3 domain binding kinase family member 3)